Organism: Arabidopsis thaliana
Source: AraCyc PMN 17

Reaction steps:
1. H+ + phosphocholine + CTP => CDP-choline + pyrophosphate (EC 2.7.7.15)
   enzyme: choline-phosphate cytidylyltransferase, encoded by AT4G15130, AT2G32260; evidence: PMID 19667100. Note: In cold-hardy plants, low temperature induces the expansion of cellular membranes which requires phospholipid biosynthesis including phosphatidylcholine (PC). CTP:phosphorylcholine cytidylyltransferase (CCT) is a key enzyme in PC biosynthesis. It was shown in Arabidopsis that CCT activity increased at low temperatures. The Arabidopsis genome has two CCT genes, CCT1 (At2G32260) and CCT2 (At4G15130). Either of the CCT genes was sufficient for the increased PC biosynthesis at low temperature, however by isogene-specific mechanisms: CCT2 gene expression was enhanced; whereas the membrane bound CCT1 protein activity was post-translationally regulated.
2. a 1,2-diacyl-sn-glycerol + CDP-choline <=> a phosphatidylcholine + CMP + H+ (EC 2.7.8.2)
   enzyme: CDP-choline:1,2-diacylglycerol cholinephosphotransferase, encoded by ATAAPT2 (AT3G25585); inhibited by Ca2+, CMP (allosteric)
   enzyme: CDP-choline:1,2-diacylglycerol cholinephosphotransferase, encoded by AT1G13560; inhibited by CMP (allosteric), Ca2+
3. a phosphatidylcholine + H2O => a 1,2-diacyl-sn-glycerol 3-phosphate + choline + H+ (EC 3.1.4.4)
   enzyme: phospholipase D, encoded by PLD zeta (AT3G16785.1); activated by a 1-phosphatidyl-1D-myo-inositol 4,5-bisphosphate
   enzyme: phospholipase D, encoded by AT4G11840, AT1G52570, AT4G00240, AT4G11830, PLD alpha (AT3G15730.1), AT3G05630, AT5G25370
   enzyme: phospholipase D, encoded by PLD delta (AT4G35790.1); activated by Ca2+, oleate, a 1-phosphatidyl-1D-myo-inositol 4,5-bisphosphate
   enzyme: phospholipase D, encoded by PLD epsilon (AT1G55180); located in plasma membrane (sensu Viridiplantae)
   enzyme: phospholipase D, encoded by PLD gamma (AT4G11850.1); activated by an L-1-phosphatidylethanolamine, a 1-phosphatidyl-1D-myo-inositol 4,5-bisphosphate, Ca2+; inhibited by a neomycin

Genes (16): CCT2, CCT1, AAPT2, AAPT1, PLDP1, PLDGAMMA3, PLDALPHA2, PLDDELTA, PLDEPSILON, PLDBETA2, PLDGAMMA2, PLDGAMMA1, PLDALPHA1, PLDP2, PLDALPHA3, PLDBETA1

Pathway name: choline biosynthesis III

Identifier: PWY-3561
Pathway class: Choline Biosynthesis
Part of: superpathway of choline biosynthesis
References: PMID 12215503, 11481443, 11461929, 14634155, 10799484, 12232019, 10806254, 8051126

Summary:
Supporting evidence for this pathway in Arabidopsis thaliana col: This pathway is on the list of Ubiquitous Plant Pathways (UPP) that was generated for the COMET project, which includes pathways that are thought to be present in all or most land plants. All UPP pathways are automatically imported into databases regardless of Pathologic predictions. Summary from MetaCyc: General Background Choline is a quaternary ammonium compound and a fundamental metabolite for eukaryotic organisms, forming the head group of important phospholipids such as phosphatidylcholine [PMID 12215503]. Choline is also the precursor for the neurotransmitter acetylcholine, and serves as a precursor for the formation of the important osmoprotectant glycine betaine (see glycine betaine biosynthesis III (plants) for an example). Most plants synthesize choline, since phosphatidylcholine accounts for 40 to 60% of lipids in non-plastid plant membranes [PMID 12215503]. Animals cannot synthesize choline, which must be consumed through the diet, making it a vitamin. It is usually grouped within the B-complex vitamins. Most microbes are not able to produce choline, although many have transporters for its uptake. About This Pathway The first step in choline biosynthesis is the direct decarboxylation of serine to ethanolamine [PMID 11461929], which is catalyzed by a serine decarboxylase unique to plants [PMID 14634155]. Ethanolamine is widely recognized as the entrance compound to choline biosynthesis. The pathway variant displayed (nucleotide pathway) represents the biosynthetic route as found in diverse plant families. The synthesis of choline from ethanolamine may take place at three parallel pathways, where three consecutive N-methylation steps are carried out either on free-bases, phospho-bases [PMID 10799484], phosphatidyl-bases [PMID 11481443] or a mixture of the latter. The synthesis of intermediates on both the phospho-base and phosphatidyl-base level includes the nucleotide pathway via CDP-phosphoaminoalcohol and the methylation pathway. However, it has been pointed out that the synthesis of phosphatidylethanolamine and phosphatidylcholine is characterized by a high degree of interaction and furcation on the various levels of arising intermediates. Consequently, it has been assumed that the reactions embedded in the nucleotide and methylation pathways may be two characteristics of one overall phosphoaminoalcohol pathway for the formation of phosphatidylcholine in plants. The release of choline from the different pathway levels is also species-specific. Phosphocholine can either be directly dephosphorylated to release choline as observed in spinach [PMID 12232019] or incorporated into phosphatidylcholine with the subsequent release of choline, as in tobacco [PMID 10806254]. The latter reaction has been shown to be specifically catalyzed by phospholipase D (phospholipases) in castor bean [PMID 8051126]. Although a well-defined physiological role of phospholipase D (PLD) still await further research, progress has been made to assign some members of the heterogeneous family of PLD's to distinct cellular functions. The remaining enzymes involved in this pathway, phosphoaminoalcohol cytidylyltransferase and CDP-aminoalcohol phosphotransferase, cover a broader spectrum of substrates. This may be beneficial to process the heterogeneous mixture of possible substrates but it also indicates that the pathway flux is probably controlled more upstream.
